Txnrd3 (MGI:MGI:2386711)
GO-CAM causal activity model. Organism: Mus musculus.

Annotated activities:
- Txnrd3 acts causally upstream of or within blastocyst formation [mutant phenotype: PMID 27869233]
- Txnrd3 acts causally upstream of or within glutathione metabolic process [direct assay: PMID 11259642]
- Txnrd3 has protein binding; input Rabl2; occurs in testis [physical interaction: PMID 23055941]
- Txnrd3 has thioredoxin-disulfide reductase (NADPH) activity [direct assay: PMID 11259642]